A mathematical model

Compartments: bioreactor (size 1)

Species
- biomass: symbol X; initial 1
- glucose: symbol Glcxt; initial 1
- acetate: symbol Ac; initial 1
- oxygen: symbol O2; initial 1

Rules and equations
- lb_kin_EX_Glcxt = (-Vmax_EX_Glcxt) * Glcxt / (Km_EX_Glcxt + Glcxt)
- lb_kin_EX_O2 = -Vmax_EX_O2
- lb_EX_Ac = max(lb_fba_EX_Ac, (-Ac) / X / 1 * bioreactor / dt)
- lb_EX_X = max(lb_fba_EX_X, (-X) / X / 1 * bioreactor / dt)
- lb_EX_Glcxt = max(lb_kin_EX_Glcxt, (-Glcxt) / X / 1 * bioreactor / dt)
- lb_EX_O2 = max(lb_kin_EX_O2, (-O2) / X / 1 * bioreactor / dt)

Functions
- max(x, y) = {x if x > y; otherwise y}
- min(x, y) = {x if x < y; otherwise y}

Parameters
dt = 0.1 3600*second; ub_EX_X = 1000 10^-3 mole 3600*second^-1; ub_EX_Glcxt = 1000 10^-3 mole 3600*second^-1; ub_EX_Ac = 1000 10^-3 mole 3600*second^-1; ub_EX_O2 = 1000 10^-3 mole 3600*second^-1; lb_fba_EX_X = -1000 10^-3 mole 3600*second^-1; lb_fba_EX_Glcxt = -10 10^-3 mole 3600*second^-1; lb_fba_EX_Ac = -1000 10^-3 mole 3600*second^-1; lb_fba_EX_O2 = -15 10^-3 mole 3600*second^-1; Vmax_EX_O2 = 15 10^-3 mole 3600*second^-1; Vmax_EX_Glcxt = 10 10^-3 mole 3600*second^-1; Km_EX_Glcxt (Km_vGlcxt) = 0.015 10^-3 mole litre^-1

This is diauxic (BOUNDS) (SBML model, repository matthiaskoenig/sbmlutils).



Diauxic Growth Model
Model version: 12
BOUNDS submodel
Submodel for dynamically calculating the flux bounds. The dynamically changing flux bounds are the input to the FBA model.
Description
Dynamic Flux Balance Analysis of Diauxic Growth in Escherichia coli
The key variables in the mathematical model of the metabolic network are the glucose concentration (Glcxt), the acetate concentration (Ac), the biomass concentration (X), and the oxygen concentration (O2) in the gas phase.
This file has been produced by Matthias Koenig.
Copyright © 2017 Matthias Koenig
Redistribution and use of any part of this model, with or without modification, are permitted provided that the following conditions are met:
Redistributions of this SBML file must retain the above copyright notice, this list of conditions and the following disclaimer.
Redistributions in a different form must reproduce the above copyright notice, this list of conditions and the following disclaimer in the documentation and/or other materials provided with the distribution.